Biosynthetic pathway of erythromycin A
Application of serine integrases for secondary metabolite pathway assembly in Streptomyces. Hong Gao, et al. Synth Syst Biotechnol. 2020 Jun;5(2):111-119. PMC7306541, F4

The biosynthetic pathway of erythromycin A.
